Target: PACSIN1
Organism: Homo sapiens
Identifier: Q9BY11
Protein name: Protein kinase C and casein kinase substrate in neurons protein 1

Regulation collected from pathway and interaction resources:
PAK6 (Serine/threonine-protein kinase PAK 6) activates PACSIN1 [PhosphoSite, SIGNOR, iPTMnet; PMID 23918399, 24204982, 22371566]
PAK4 (Serine/threonine-protein kinase PAK 4) activates PACSIN1 [SIGNOR; PMID 22371566]
PAK5 (Serine/threonine-protein kinase PAK 5) activates PACSIN1 [SIGNOR; PMID 22371566]
GATA3 (Trans-acting T-cell-specific transcription factor GATA-3) induces transcription of PACSIN1 [HTRI, HTRIdb, DoRothEA confidence D; PMID 19559773]
Phosphorylation at Ser346 by PAK6 [PhosphoSite, SIGNOR; PMID 22371566]; PAK4 [SIGNOR; PMID 22371566]; PAK5 [SIGNOR; PMID 22371566]
Binding partners, no direction known: ANKRD24 [SPIKE; PMID 20936779]; ARHGAP17 [HINT, HPRD, Lit-BM-17, SPIKE; PMID 11431473, 20936779]; COBL [HINT, IntAct, SPIKE; PMID 33961781, 20936779, 31413325]; COBLL1 [HINT, IntAct, SPIKE; PMID 33961781, 20936779]; DNM1 [HINT, HPRD, SPIKE; PMID 11082044, 15252009, 9950691, 16713569]; EHBP1 [SPIKE; PMID 20936779]; FTH1 [SPIKE; PMID 20936779]; GAS7 [SPIKE; PMID 20936779]; HTT [DOMINO, HINT, HPRD, Lit-BM-17, SPIKE; PMID 12354780, 17161366, 17500595, 16713569]; JADE2 [SPIKE; PMID 20936779]; KAT7 [HPRD, SPIKE; PMID 16169070]; MT-ATP8 [SPIKE; PMID 20936779]; PACSIN1 [HINT, HPRD, Lit-BM-17; PMID 11082044, 19549836]; PACSIN2 [HINT, HPRD, HuRI, IntAct, Lit-BM-17, SPIKE; PMID 11082044, 33961781, 16189514, 20936779, 25416956, 31413325, 32296183]; PACSIN3 [HINT, HPRD, HuRI, IntAct, Lit-BM-17; PMID 11082044, 33961781, 25416956, 31515488, 32296183]; RTKN2 [SPIKE; PMID 20936779]; SPTBN1 [SPIKE; PMID 20936779]; SYNJ1 [HINT, HPRD; PMID 11082044, 11292345]; TPM4 [SPIKE; PMID 20936779]; WASL [HINT, HPRD, SPIKE; PMID 11082044, 12426380, 16713569]

Intercellular roles and location: intracellular, intracellular intercellular related, plasma membrane